Curated chemical-gene interactions, Comparative Toxicogenomics Database
Organism: Rattus norvegicus

The compound results in increased phosphorylation of protein:
- Ppp1r9a (PMID 12052877)

The compound results in decreased expression of mRNA:
- Testin (PMID 11090432)

Interactions in context:
- the compound inhibits the reaction [Phenylephrine results in increased phosphorylation of and results in increased activity of CREB1 protein] (PMID 15522277)
- the compound results in increased phosphorylation of and results in increased activity of MAPK1 protein (PMID 12657697)
- the compound results in increased phosphorylation of and results in increased activity of MAPK3 protein (PMID 12657697)
- the compound inhibits the reaction [lonidamine results in increased expression of TESTIN mRNA] (PMID 11090432)

Effects on cell and tissue processes:
- the compound inhibits the reaction [Resveratrol inhibits the reaction [Dietary Fats results in decreased glucose homeostasis]], in Duodenum (PMID 25849131)
- the compound inhibits the reaction [Resveratrol inhibits the reaction [[Dietary Fats results in decreased glucose homeostasis] which results in increased chemical synthesis of Glucose]], in Duodenum (PMID 25849131)
- the compound inhibits the reaction [[Dexamethasone co-treated with GH1 protein] results in increased lipid catabolic process], in Epididymis, Adipose Tissue (PMID 10067847)
- the compound inhibits the reaction [Isoproterenol results in increased lipid catabolic process], in Epididymis, Adipose Tissue (PMID 10067847)
- the compound inhibits the reaction [Milrinone inhibits the reaction [Potassium Chloride results in increased vasoconstriction]], in Mesentery, Mesenteric Arteries (PMID 10409153)

Compound: adenosine-3',5'-cyclic phosphorothioate (MeSH C016957)
